MNXR187341: reaction in the MetaNetX namespace

Reaction: 3V[E,M]-bacteriochlorophyllide d + H2O = (31R)-8-ethyl-12-methylbacteriochlorophyllide d
Not balanced or not checked.
Compounds:
- 3V[E,M]-bacteriochlorophyllide d (MNXM1100524; seedM:cpd32555), C33H32MgN4O3, charge -1, SMILES C=CC1=C2C=C3C(C)=C(CC)C4=CC5=C(C)C6=C7C(=C8[C@@H](CCC(=O)[O-])[C@H](C)C9=CC(=C1C)N2[Mg](N57)(N98)~N34)CC6=O
- H2O (WATER; mnx:WATER), H2O, charge 0, SMILES [H]O[H]
- (31R)-8-ethyl-12-methylbacteriochlorophyllide d (MNXM1100849; seedM:cpd35144)

The same reaction in each source database:
- ModelSEED rxn47233: (31R)-8-ethyl-12-methylbacteriochlorophyllide d = H2O + 3V[E,M]-bacteriochlorophyllide d
